Resistance mechanism to vemurafenib
BRAF mutation and its inhibitors in sarcoma treatment. Haotian Liu, et al. Cancer Med. 2020 Jul;9(14):4881-4896. PMC7367634, F6

The resistance mechanism to vemurafenib. A, In general, these resistance mechanisms can be divided into two categories: MAPK‐dependent pathway paradoxical activation and PI3K‐AKT‐mTOR activation. B, NRAS isoform 2 can promote the MAPK signaling pathway and decrease the PI3K‐AKT‐mTOR signaling pathway, which confers resistance. C, NF1 regulates RAS in a manner of negative feedback, and its lack promotes the MAPK signaling pathway

Text mining of the figure suggests these Homo sapiens genes: NRAS, NF1, MTOR, PTEN
Text mining of the figure suggests these Mus musculus genes: Nras, Nf1, ras, Mtor, Braf, Pten
